# megakaryocyte-associated tyrosine kinase
KEGG ortholog K08888
Symbol: MATK
EC: 2.7.10.2

Pathways
- Neurotrophin signaling pathway (map04722)

Functional classification
- KEGG Orthology (KO) > Brite Hierarchies > Protein families: metabolism > Protein kinases
- Enzymes > 2. Transferases > 2.7  Transferring phosphorus-containing groups > 2.7.10  Protein-tyrosine kinases > 2.7.10.2  non-specific protein-tyrosine kinase
- Protein kinases > Non-receptor tyrosine kinases > CSK family

Genes in model organisms
- Homo sapiens (human): MATK
- Mus musculus (house mouse): Matk
- Rattus norvegicus (rat): Matk
- Danio rerio (zebrafish): matk

Cross-references
- GO: 0004715

References
- Bennett BD et al. Identification and characterization of a novel tyrosine kinase from megakaryocytes. J Biol Chem 269:1068-74 (1994) PMID:8288563
